# (Gal)3 (GlcNAc)5 (Man)3 (Neu5Ac)3 (Asn)1
KEGG glycan G10752

Properties:
- Mass: 2862.6 (Asn)
- Composition: (Gal)3 (GlcNAc)5 (Man)3 (Neu5Ac)3 (Asn)1

Cross-references:
- GlyTouCan: G17168RO
- JCGGDB: JCGG-STR026606

References:
- Spik G et al. Primary structure of two sialylated triantennary glycans from human serotransferrin. FEBS Lett 183:65-9 (1985) PMID:3979568
